# Xylosyltransferase 1 (gene XYLT1, UniProt Q86Y38, HMDBP03016, locus 16p12.3); also called Peptide O-xylosyltransferase 1, XT-I, XylT-I, Xylosyltransferase I

Organism: Homo sapiens
Type: enzyme
EC: 2.4.2.26
Location: Golgi apparatus membrane; Endoplasmic reticulum membrane; Single-pass type II membrane protein; Single-pass type II membrane protein; Secreted (Probable)
General function: Involved in acetylglucosaminyltransferase activity
Specific function: Catalyzes the first step in biosynthesis of glycosaminoglycan. Transfers D-xylose from UDP-D-xylose to specific serine residues of the core protein. Initial enzyme in the biosynthesis of chondroitin sulfate and dermatan sulfate proteoglycans in fibroblasts and chondrocytes
Domains: Branch (PF02485)

## Associated metabolites
Dermatan sulfate; UDP-D-Xylose

## Gene Ontology
Component: cell part; membrane
Function: transferase activity; catalytic activity; acetylglucosaminyltransferase activity; udp-glycosyltransferase activity; transferase activity, transferring glycosyl groups

## References
PMID 15461586, PMID 11099377, PMID 11087729, PMID 10383739, PMID 11814476, PMID 15294915